Organism: Homo sapiens
Category: Metabolite Pathway / Drug Action

Description:
Paromomycin is a broad-spectrum aminoglycoside antibiotic, that inhibits bacterial synthesis. Paromomycin binds to the A site of the 30s subunit, causing misreading of amino acids and leading to defective polypeptide chains being produced causing bacterial death.

Compounds and other labels in the diagram:
Bacterial Ribosome; Paromomycin; Protein

References:
PMID 18947845, PMID 31759244, PMID 36164254

Pathway: Paromomycin Action Pathway (new) (SMP0126758)